A drug

Properties
Formula: C4H10O2
Exact mass: 90.0681
Mol weight: 90.121

Efficacy
Pharmaceutic aid (solvent)

Name of this drug: Butylene glycol (NF)
KEGG drug D10695
Also called: 1,3-Butylene glycol

Comment
Reproductive effect
Same as: C20335

Cross-references
CAS: 107-88-0
PubChem: 254741656
ChEMBL: CHEMBL3186475
